MagO exerted its inhibitory effects against the epithelial barrier damage caused by 5-FU
Mechanisms of Magnoliae Officinalis Cortex Volatile Oil in Alleviating 5-Fluorouracil-Induced Mucositis via Multi-Omics Approaches. Jing-Nan Zhang, et al. Drug Des Devel Ther. 2025;19(NA). PMC12404258, F10

MagO exerted its inhibitory effects against the epithelial barrier damage caused by 5-FU. Firstly, Mag restored the 5-FU-induced alterations in gut microbiota by upregulating relative abundances of beneficial bacteria such as Lactobacillus, Alistipes and Parasuttella, while downregulating that of pathogenic Escherichia-Shigella. Secondly, MagO influenced various metabolic pathways, particularly arachidonic acid metabolism, and was found to upregulate PGE2 level andexpressions of EP2 and EP4. Additionally, MagO targeted JAK2, PIK3CA, PRKCA, and RXRA to inhibit the PI3K/AKT pathway, thereby upregulating Bcl-2 expression and downregulating Bax expression. These actions ultimately enhanced expressions of tight junction proteins ZO-1 and Occludin

Candidate Homo sapiens genes, from OCR of the figure and alias matching: RXRA, JAK2, PIK3CA, BAX, DAO, TNF
Candidate Mus musculus genes, from OCR of the figure and alias matching: Rxra, Jak2, Pik3ca, Bax, Il1, Dao, Tnf
